# tripartite motif-containing protein 65
KEGG ortholog K12031
Symbol: TRIM65

Functional classification
  KEGG Orthology (KO) > Brite Hierarchies > Protein families: genetic information processing > Ubiquitin system
  Ubiquitin system > Ubiquitin ligases (E3) > Single Ring-finger type E3 > TRIM/RBCC proteins

Genes in model organisms
  Homo sapiens (human): TRIM65
  Mus musculus (house mouse): Trim65
  Rattus norvegicus (rat): Trim65
  Danio rerio (zebrafish): trim65

References
  Li S et al. TRIM65 regulates microRNA activity by ubiquitination of TNRC6. Proc Natl Acad Sci U S A 111:6970-5 (2014) doi:10.1073/pnas.1322545111
